SFRP4: pathway-derived functional interactions
Reactome functional interaction network. Organism: Homo sapiens.

- SFRP4 inhibits (-) [inhibition] WNT1, WNT10A, WNT10B, WNT11, WNT16, WNT2, WNT2B, WNT3, WNT3A, WNT4, WNT5A, WNT5B, WNT6, WNT7A, WNT7B, WNT8A, WNT8B, WNT9A, WNT9B.
- SFRP4 is acted on by [expression control] CTCF, EP300, RAD21.
- SFRP4 is functionally linked, without direction, to [same reaction] CER1.